# ACVR1B
Organism: Homo sapiens
Protein name: Activin receptor type-1B

Receptors in cell-cell communication lists:
- INHBA (Inhibin beta A chain): listed by HPMR (via LIANA); most lists have ligand and receptor the other way round